Pathway figure: Butyrate on signaling molecules through its receptors
Paper: Effects of Intestinal Microbial–Elaborated Butyrate on Oncogenic Signaling Pathways. Jiezhong Chen, et al. Nutrients. 2019 May;11(5):1026. PMC6566851, Figure 4
Candidate Homo sapiens genes, from OCR of the figure and alias matching: FFAR3, MAPK9, FFAR2, MAPK13, MAPK12, MAPK11, MAPK10, MAPK8, MAPK14, MAPK1, MAPK3

Caption: Effects of butyrate on signaling molecules through its receptors. Butyrate caused decreased cAMP through its receptors GP41, GP43 and GP109, resulting in activation of p38 MAPK pathway and cancer cell apoptosis. Abbreviations: cAMP, cyclic adenosine 3′,5′-monophosphate; GPR41, G-protein coupled receptor 41; GPR43, G-protein coupled receptor 43; GPR109, G-protein coupled receptor 109; p38 MAPK, p38 mitogen-activated protein kinases.
